Pathway figure: Proposed divergent role of Notch signaling in endothelial and smooth muscle cells
Paper: Endothelial Notch1 in Pulmonary Hypertension: Friend or Foe?. Aleksandra Babicheva, et al. Circ Res. 2019 Jan 18;124(2):176-179. PMC6368966, Figure 1
Candidate Homo sapiens genes, from OCR of the figure and alias matching: NOTCH3, BMPR2, NOTCH1, ILK, CAV1

Caption: A, The potential structural changes in endothelial monolayer of pulmonary vessel during lung vascular injury, endothelial cell (EC) regeneration and vascular remodeling. Endothelial injury results in loss of smooth muscle cell (SMC)-EC contact in the intima of injured vessels. Activated Notch pathway in EC promotes endothelial regeneration in response to lung injury but hyperactive Notch may lead to hyperproliferation of EC/SMC and concentric pulmonary artery wall thickening. B, The proposed mechanisms of Notch-mediated SMC proliferation (upper part of the panel) and EC regeneration (lower part of the panel) by EC-SMC contact and BMPR2 signaling. The mechanism involved in EC regeneration is initiated by BMPR2-dependent production of collagen IV and subsequent activation of integrin-linked kinase (ILK) and phosphorylation of the signaling molecule c-Jun N-terminal kinase (JNK) in EC. Targeting the phosphorylated JNK to caveolin 1 (Cav1) stabilizes presenilin 1 in γ-secretase complex and eventually activating Notch1. The N1ICD-associated gene expression results in EC proliferation and survival and leads to EC regeneration and endothelial repair. Re-established EC-SMC contact also activates Notch3 in SMC, especially in SMC with upregulated Notch3, and release N3ICD into the cytoplasm. N3ICD can go through the canonical pathway to stimulate gene expression involved in SMC proliferation and dedifferentiation and eventually results in pulmonary vascular remodeling. N3ICD may also functionally interact with Ca2+ channels in the plasma membrane, increases Ca2+ influx and subsequently causes SMC contraction and pulmonary vasoconstriction.
